PKA-RII-AKAP18gamma complex
Organism: Mammalia
Source: CORUM 5.0

Subunits:
1. AKAP7
2. Prkaca
3. Prkacb
4. Prkar2a